Reaction: H2O + N-Cyclopropylammeline <-> NH3 + N-Cyclopropylammelide (SABIO-RK)
Pathways: Atrazine degradation; Microbial metabolism in diverse environments
KEGG Reaction: R06971